Simon2019 - NIK-dependent p100 processing into p52 and IkBd degradation, mass action, SBML 2v4 (BioModels BIOMD0000000870, file MA-p52-IkBd.xml)

Organism: Homo sapiens

This model represents NIK-dependent p100 processing into p52 and NIK-dependent IkBd degradation with mass action kinetics. Compare this mass action representation to the Michaelis-Menten model. In this model the dose-response to increasing p100 mRNA is not monotonic due to substrate complex competition.
Publication: Substrate complex competition is a regulatory motif that allows NFκB RelA to license but not amplify NFκB RelB | Simon Mitchell, Alexander Hoffmann | Proceedings of the National Academy of Sciences of the United States of America , 4/ 2019 , DOI: 10.1073/pnas.1816000116 | Institute for Quantitative and Computational Biosciences, University of California, Los Angeles, CA 90095 | Signaling pathways often share molecular components, tying the activity of one pathway to the functioning of another. In the NFκB signaling system, distinct kinases mediate inflammatory and developmental signaling via RelA and RelB, respectively. Although the substrates of the developmental, so-called noncanonical, pathway are induced by inflammatory/canonical signaling, crosstalk is limited. Through dynamical systems modeling, we identified the underlying regulatory mechanism. We found that as the substrate of the noncanonical kinase NIK, the nfkb2 gene product p100, transitions from a monomer to a multimeric complex, it may compete with and inhibit p100 processing to the active p52. Although multimeric complexes of p100 (IκBδ) are known to inhibit preexisting RelA:p50 through sequestration, here we report that p100 complexes can inhibit the enzymatic formation of RelB:p52. We show that the dose–response systems properties of this complex substrate competition motif are poorly accounted for by standard Michaelis–Menten kinetics, but require more detailed mass action formulations. In sum, although tonic inflammatory signaling is required for adequate expression of the noncanonical pathway precursors, the substrate complex competition motif identified here can prevent amplification of the active RelB:p52 dimer in elevated inflammatory conditions to ensure reliable RelB-dependent developmental signaling independent of inflammatory context.

Compartments: compartment (size 1)

Species
- p100t: initial 2.5; fixed; Ensembl ENSG00000077150
- p100: initial 0; UniProt Q00653 NFKB2
- p52: initial 0; UniProt Q00653 NFKB2
- NIK: initial 10; UniProt Q99558 MAP3K14
- IkBd: initial 0; UniProt Q00653 NFKB2
- IkBd:NIK: symbol IkBd_NIK; initial 0; UniProt Q00653 NFKB2; UniProt Q99558 MAP3K14
- p100:NIK: symbol p100_NIK; initial 0; UniProt Q00653 NFKB2; UniProt Q99558 MAP3K14

Reactions
1. p100 mRNA Expressions: p100t => p100
   rate = compartment * k1 * p100t
   with k1 = 0.2
2. p100 processing: p100:NIK => p52 + NIK
   rate = compartment * k1 * p100_NIK
   with k1 = 0.05
3. p52 degradation: p52 => (nothing)
   rate = compartment * k1 * p52
   with k1 = 0.00038
4. p100 degradation: p100 => (nothing)
   rate = compartment * k1 * p100
   with k1 = 0.00038
5. p100 dimerization: 2 p100 <=> IkBd
   rate = compartment * (k1 * p100^2 - k2 * IkBd)
   with k1 = 1.6e-05, k2 = 0.00024
6. IkBd degradation: IkBd => (nothing)
   rate = compartment * k1 * IkBd
   with k1 = 0.00038
7. IkBd degradation by NIK: IkBd:NIK => NIK
   rate = compartment * k1 * IkBd_NIK
   with k1 = 0.05
8. p100 NIK binding: p100 + NIK <=> p100:NIK
   rate = compartment * (k1 * p100 * NIK - k2 * p100_NIK)
   with k1 = 0.005, k2 = 0.00024
9. IkBd NIK binding: IkBd + NIK <=> IkBd:NIK
   rate = compartment * (k1 * IkBd * NIK - k2 * IkBd_NIK)
   with k1 = 0.005, k2 = 0.00024